eat-1 (WB:WBGene00044731)
Organism: Caenorhabditis elegans
Type: Gene Ontology causal activity model

Annotated activities:
- WBGene00044731 acts causally upstream of or within multicellular organism growth [PMID 16884547]